Protein lipoylation via endogenous pathway in Rhodopseudomonas palustris (strain ATCC BAA-98 / CGA009)

Class: Protein modification

Sub-pathway: protein N(6)-(lipoyl)lysine from octanoyl-[acyl-carrier-protein]
Step 1 of 2: Octanoyltransferase, gene lipB (RPA3169), UniProt Q6N514, EC 2.3.1.181
  octanoyl-[ACP] + L-lysyl-[protein] = N(6)-octanoyl-L-lysyl-[protein] + holo-[ACP] + H(+) [RHEA:17665]
  Location: Cytoplasm
  Evidence for the pathway: by sequence model
Step 2 of 2: Lipoyl synthase, gene lipA (RPA2587), UniProt P61198, EC 2.8.1.8
  [[Fe-S] cluster scaffold protein carrying a second [4Fe-4S](2+) cluster] + N(6)-octanoyl-L-lysyl-[protein] + 2 oxidized [2Fe-2S]-[ferredoxin] + 2 S-adenosyl-L-methionine + 4 H(+) = [[Fe-S] cluster scaffold protein] + N(6)-[(R)-dihydrolipoyl]-L-lysyl-[protein] + 4 Fe(3+) + 2 hydrogen sulfide + 2 5'-deoxyadenosine + 2 L-methionine + 2 reduced [2Fe-2S]-[ferredoxin] [RHEA:16585]
  Cofactors: [4Fe-4S] cluster
  Location: Cytoplasm
  Function: Catalyzes the radical-mediated insertion of two sulfur atoms into the C-6 and C-8 positions of the octanoyl moiety bound to the lipoyl domains of lipoate-dependent enzymes, thereby converting the octanoylated domains into lipoylated derivatives.
  Evidence for the pathway: by sequence model
